The proposed metabolic pathway (a) and metabolic sites (b) of icaritin in rats
Metabolite Profiling, Pharmacokinetics, and In Vitro Glucuronidation of Icaritin in Rats by Ultra-Performance Liquid Chromatography Coupled with Mass Spectrometry. Beibei Zhang, et al. J Anal Methods Chem. 2017;2017:1073607. PMC5529662, F4
